Curated chemical-gene interactions, Comparative Toxicogenomics Database
Organism: Rattus norvegicus

The compound results in increased expression of mRNA:
- Fos, Jun (PMID 11557636)
- Nfat5, Phex (PMID 37992803)
- Ptger1 (PMID 12888618)

The compound results in increased expression of protein:
- Bcl2 (PMID 15786717)
- Nfat5 (PMID 37992803)

The compound results in decreased expression of mRNA:
- Fgf23 (PMID 37992803)
- Ptger4 (PMID 12888618)

The compound results in increased phosphorylation of protein:
- Bad (PMID 15786717)

The compound results in decreased export of protein:
- Fgf23 (PMID 37992803)

The compound results in decreased phosphorylation of protein:
- Myl9 (PMID 17272349)

The compound results in increased activity of protein:
- Slc12a1 (PMID 12433675)

Interactions in context:
- the compound inhibits the reaction [Vitamin A results in decreased expression of ABCB1 mRNA] (PMID 15327746)
- the compound inhibits the reaction [Vitamin A results in decreased expression of ABCB1A mRNA] (PMID 15327746)
- AQP9 protein results in increased uptake of the compound (PMID 9733774)
- Wortmannin inhibits the reaction [the compound results in increased phosphorylation of BAD protein] (PMID 15786717)
- the compound inhibits the reaction [Sodium Chloride deficiency results in increased expression of FGF23 mRNA] (PMID 37992803)
- the compound inhibits the reaction [Sodium Chloride deficiency results in increased expression of FGF23 protein] (PMID 37992803)
- the compound inhibits the reaction [Vitamin A results in increased phosphorylation of MAP2K1 protein] (PMID 16510265)
- the compound inhibits the reaction [Vitamin A results in increased phosphorylation of MAP2K2 protein] (PMID 16510265)
- the compound inhibits the reaction [Sodium Chloride deficiency results in decreased expression of NFAT5 mRNA] (PMID 37992803)
- NTS protein results in increased transport of the compound (PMID 11208724)
- the compound inhibits the reaction [Cyclic AMP results in increased activity of OAT protein] (PMID 2827574)
- [the compound results in increased activity of SLC12A1 protein] which results in increased import of Water (PMID 12433675)
- the compound inhibits the reaction [Vitamin A results in increased phosphorylation of SRC protein] (PMID 16510265)

Effects on cell and tissue processes:
- the compound inhibits the reaction [Oxygen deficiency results in increased apoptotic process], in Myocytes, Cardiac, Cells, Cultured (PMID 15786717)
- the compound results in decreased apoptotic process, in Brain (PMID 11086739)
- the compound inhibits the reaction [[Reactive Oxygen Species co-treated with Platelet Activating Factor] results in increased cell differentiation], in Monocytes, Cell Line, Tumor, Macrophages (PMID 8305501)
- the compound results in decreased cell population proliferation, in Retinal Vessels, Endothelial Cells, Cell Line (PMID 19146853)
- the compound results in decreased glomerular filtration, in Kidney Glomerulus (PMID 8818996)
- the compound results in decreased leukocyte chemotaxis, in Lung (PMID 21748612)
- the compound inhibits the reaction [[Quercetin co-treated with Copper] results in increased membrane lipid catabolic process], in Liver (PMID 1756517)
- the compound inhibits the reaction [[Quercetin co-treated with Iron] results in increased membrane lipid catabolic process], in Liver (PMID 1756517)
- the compound inhibits the reaction [[tert-Butylhydroperoxide co-treated with Iron] results in increased membrane lipid catabolic process], in Hepatocytes (PMID 1417959)
- the compound results in decreased membrane lipid catabolic process, in Liver (PMID 11182525)
- the compound results in decreased membrane lipid catabolic process, in Heart (PMID 16302998)
- [the compound results in increased activity of SLC12A1 protein] which results in increased monoatomic ion transport, in Muscle, Skeletal (PMID 12433675)
- the compound results in increased positive regulation of urine volume, in Kidney (PMID 1751788, 1829330, 239076)
- the compound results in increased positive regulation of urine volume, in Cerebrospinal Fluid (PMID 2804658)
- the compound affects the reaction [Amodiaquine results in increased response to oxidative stress], in Hepatocytes, Cells (PMID 19059302)
- the compound inhibits the reaction [tert-Butylhydroperoxide results in increased response to oxidative stress], in Testis (PMID 12423650)
- the compound results in decreased response to oxidative stress, in Lung (PMID 21748612)
- [Tobacco Smoke Pollution affects transepithelial transport] which results in increased transport of the compound, in Alveolar Epithelial Cells, Cells, Cultured (PMID 32828905)
- the compound results in decreased vasoconstriction, in Kidney (PMID 3882500)

Compound: Mannitol (MeSH D008353)
